hsa-miR-133a-5p
Organism: Homo sapiens
Identifier: MIMAT0026478

Regulation collected from pathway and interaction resources:
- MYOG (Myogenin) induces transcription of hsa-miR-133a-5p [TransmiR; PMID 22195016]